NUDT11 (Homo sapiens): relations recorded in HumanCyc
These relations were computed from reaction records, so a cited paper may support only one of the underlying steps.

NUDT11 catalyses a step that follows the step catalysed by NUDT10 [PMID 9822604, 10419486, 10585413, 10777568, 12105228, 12121577].
NUDT11 catalyses a step that precedes the step catalysed by ADCY1 [PMID 12121577]; ADCY10 [PMID 12121577]; ADCY2 [PMID 12121577]; ADCY3 [PMID 12121577]; ADCY4 [PMID 12121577]; ADCY5 [PMID 12121577]; ADCY6 [PMID 12121577]; ADCY7 [PMID 12121577]; ADCY8 [PMID 12121577]; ADCY9 [PMID 12121577]; CGAS [PMID 12121577, 30007416]; ENTPD1 [PMID 8529670, 8955160, 12121577]; ENTPD3 [PMID 12121577]; ENTPD8 [PMID 12121577]; NADK [PMID 11594753, 12121577]; NME1 [PMID 9924799, 12121577]; NME2 [PMID 9924799, 12121577]; NME2P1 [PMID 12121577]; NME3 [PMID 12121577]; NME4 [PMID 9098850, 12121577]; NME5 [PMID 12121577]; NME6 [PMID 12121577]; NME7 [PMID 12121577]; NUDT10 [PMID 9822604, 10419486, 10585413, 10777568, 12105228, 12121577]; OAS1 [PMID 3753689, 12121577].
NUDT11 catalyses a step that precedes the step catalysed by OAS2 [PMID 3350819, 12121577]; OAS3 [PMID 3350819, 9880533, 12121577].
NUDT11 controls consumption of adenosine 5'-pentaphosphate(6-) [PMID 12121577]; adenosine 5'-tetraphosphate(5-) [PMID 12121577].
NUDT11 controls production of ATP(4-) [PMID 12121577]; adenosine 5'-tetraphosphate(5-) [PMID 12121577].
NUDT11 is affected by manganese(2+) [PMID 12121577].